P3H1: pathway-derived functional interactions
Reactome functional interaction network. Organism: Homo sapiens.

P3H1 acts on [catalysis] COL10A1, COL11A1, COL11A2, COL12A1, COL13A1, COL14A1, COL15A1, COL16A1, COL17A1, COL18A1, COL19A1, COL1A1, COL1A2, COL20A1, COL21A1, COL22A1, COL23A1, COL24A1, COL25A1, COL26A1, COL27A1, COL28A1, COL2A1, COL3A1, COL4A1, COL4A2, COL4A3, COL4A4, COL4A5, COL4A6, COL5A1, COL5A2, COL5A3, COL6A1, COL6A2, COL6A3, COL7A1, COL8A1, COL8A2, COL9A1, COL9A2, COL9A3, SERPINH1.
P3H1 is functionally linked, without direction, to [same complex] CRTAP, PPIB.